A drug

## Properties
Formula: C26H36O7
Exact mass: 460.2461
Mol weight: 460.56

## Efficacy
Anti-inflammatory, Glucocorticoid receptor agonist

## Targets
NR3C1 (GR)

## Pathways of the targets
Neuroactive ligand-receptor interaction (hsa04080)

## Metabolism
Enzyme: CYP3A

## Class
Anti-inflammatory
DG01955  Corticosteroid
DG02068  Glucocorticoid
Metabolizing enzyme substrate
DG01633  CYP3A/CYP3A4 substrate

This drug is Hydrocortisone aceponate (INN).
KEGG drug D06876
Also called: Efficort (TN)

## Classification
Anatomical Therapeutic Chemical (ATC) classification > A ALIMENTARY TRACT AND METABOLISM > A01 STOMATOLOGICAL PREPARATIONS > A01A STOMATOLOGICAL PREPARATIONS > A01AC Corticosteroids for local oral treatment > A01AC03 Hydrocortisone
Anatomical Therapeutic Chemical (ATC) classification > A ALIMENTARY TRACT AND METABOLISM > A07 ANTIDIARRHEALS, INTESTINAL ANTIINFLAMMATORY/ANTIINFECTIVE AGENTS > A07E INTESTINAL ANTIINFLAMMATORY AGENTS > A07EA Corticosteroids acting locally > A07EA02 Hydrocortisone
Anatomical Therapeutic Chemical (ATC) classification > C CARDIOVASCULAR SYSTEM > C05 VASOPROTECTIVES > C05A AGENTS FOR TREATMENT OF HEMORRHOIDS AND ANAL FISSURES FOR TOPICAL USE > C05AA Corticosteroids > C05AA01 Hydrocortisone
Anatomical Therapeutic Chemical (ATC) classification > D DERMATOLOGICALS > D07 CORTICOSTEROIDS, DERMATOLOGICAL PREPARATIONS > D07A CORTICOSTEROIDS, PLAIN > D07AA Corticosteroids, weak (group I) > D07AA02 Hydrocortisone
Anatomical Therapeutic Chemical (ATC) classification > D DERMATOLOGICALS > D07 CORTICOSTEROIDS, DERMATOLOGICAL PREPARATIONS > D07A CORTICOSTEROIDS, PLAIN > D07AC Corticosteroids, potent (group III) > D07AC16 Hydrocortisone aceponate
Anatomical Therapeutic Chemical (ATC) classification > D DERMATOLOGICALS > D07 CORTICOSTEROIDS, DERMATOLOGICAL PREPARATIONS > D07X CORTICOSTEROIDS, OTHER COMBINATIONS > D07XA Corticosteroids, weak, other combinations > D07XA01 Hydrocortisone
Anatomical Therapeutic Chemical (ATC) classification > H SYSTEMIC HORMONAL PREPARATIONS, EXCL. SEX HORMONES AND INSULINS > H02 CORTICOSTEROIDS FOR SYSTEMIC USE > H02A CORTICOSTEROIDS FOR SYSTEMIC USE, PLAIN > H02AB Glucocorticoids > H02AB09 Hydrocortisone
Anatomical Therapeutic Chemical (ATC) classification > S SENSORY ORGANS > S01 OPHTHALMOLOGICALS > S01B ANTIINFLAMMATORY AGENTS > S01BA Corticosteroids, plain > S01BA02 Hydrocortisone
Anatomical Therapeutic Chemical (ATC) classification > S SENSORY ORGANS > S01 OPHTHALMOLOGICALS > S01C ANTIINFLAMMATORY AGENTS AND ANTIINFECTIVES IN COMBINATION > S01CB Corticosteroids/antiinfectives/mydriatics in combination > S01CB03 Hydrocortisone
Anatomical Therapeutic Chemical (ATC) classification > S SENSORY ORGANS > S02 OTOLOGICALS > S02B CORTICOSTEROIDS > S02BA Corticosteroids > S02BA01 Hydrocortisone
Drug groups > Anti-inflammatory > DG01955  Corticosteroid > DG02068  Glucocorticoid > DG00012  Hydrocortisone
Drug groups > Metabolizing enzyme substrate > DG01633  CYP3A/CYP3A4 substrate > DG00012  Hydrocortisone
Target-based classification of drugs > Nuclear receptors > Estrogen like receptors > 3-Ketosteroid receptor > NR3C1 (GR)
Drug metabolizing enzymes and transporters [br08309.html] > Drug metabolizing enzymes

## Comment
ATC code: A01AC03 A07EA02 C05AA01 D07AA02 D07AC16 D07XA01 H02AB09 S01BA02 S01CB03 S02BA01
Chemical structure group: DG00012
Product (DG00012): D00088<JP/US> D00165<US> D00977<JP> D00978<JP/US> D01619<JP/US> D01886<JP> D02288<US>

## Cross-references
CAS: 74050-20-7
PubChem: 49661776
LigandBox: D06876
